3beta-Hydroxy-5beta-pregnane-20-one (cpd08628) in ModelSEED biochemistry

formula C21H34O2, charge 0, mass 318.0; SMILES CC(=O)[C@H]1CC[C@H]2[C@@H]3CC[C@@H]4C[C@@H](O)CC[C@]4(C)[C@H]3CC[C@]12C; InChIKey AURFZBICLPNKBZ-GRWISUQFSA-N

Synonyms: (3beta,5beta)-3-hydroxypregnan-20-one; 3-beta-hydroxy-5-beta-pregnane-20-one; 3beta-hydroxy-5beta-pregnan-20-one; 3beta-hydroxy-5beta-tetrahydroprogesterone; epipregnanolone

KEGG C11825; MetaCyc CPD-5961; ChEBI 16229

Consumed in:
- NADP + 3beta-Hydroxy-5beta-pregnane-20-one <=> NADPH + H+ + 5beta-Pregnane-3,20-dione (rxn04141, EC 1.1.1.277)
- NADPH + H+ + 3beta-Hydroxy-5beta-pregnane-20-one <=> NADP + 3beta,20alpha-dihydroxy-5beta-pregnane (rxn55876)
- O2 + 3beta-Hydroxy-5beta-pregnane-20-one + Reduced flavin <=> H2O + H+ + Flavin + 5beta-pregnane-3beta,14beta-diol-20-one (rxn57816)